Equation: AMP + H2O + H(+) = IMP + NH4(+)
Participants:
- AMP [adenosine 5'-monophosphate(2−)]: CHEBI:456215; formula C10H12N5O7P, charge -2; SMILES Nc1ncnc2c1ncn2[C@@H]1O[C@H](COP(=O)([O-])[O-])[C@@H](O)[C@H]1O
- H2O [water]: CHEBI:15377; formula H2O, charge 0; SMILES O
- H(+) [hydron]: CHEBI:15378; formula H, charge 1; SMILES [H+]
- IMP [IMP(2−)]: CHEBI:58053; formula C10H11N4O8P, charge -2; SMILES O=c1[nH]cnc2c1ncn2[C@@H]1O[C@H](COP(=O)([O-])[O-])[C@@H](O)[C@H]1O
- NH4(+) [ammonium]: CHEBI:28938; formula H4N, charge 1; SMILES [NH4+]
Reaction SMILES (left to right): NC1=NC=NC2=C1N=CN2[C@@H]1O[C@H](COP(=O)([O-])[O-])[C@@H](O)[C@H]1O.[H]O[H].[H+]>>O=C1NC=NC2=C1N=CN2[C@@H]1O[C@H](COP(=O)([O-])[O-])[C@@H](O)[C@H]1O.[H][N+]([H])([H])[H]
Status: approved, chemically balanced.

Enzymes curated in Swiss-Prot (16 proteins, 10 organisms):
- Arabidopsis thaliana (Mouse-ear cress): AMPD (O80452; experimental; PMID:16543243)
- Dictyostelium discoideum (Social amoeba): amdA (Q54DD0; physiological direction left-to-right; experimental; PMID:11784104, PMID:1916064)
- Gallus gallus (Chicken): AMPD1 (P81073; physiological direction left-to-right; experimental; PMID:9114497)
- Homo sapiens (Human): AMPD1 (P23109; physiological direction left-to-right; experimental; PMID:11102975); AMPD3 (Q01432; physiological direction left-to-right; experimental; PMID:9291127); AMPD2 (Q01433; experimental; PMID:23911318)
- Mus musculus (Mouse): Ampd3 (O08739; physiological direction left-to-right; experimental; PMID:9133604); Ampd1 (Q3V1D3; physiological direction left-to-right; by similarity); Ampd2 (Q9DBT5; physiological direction left-to-right; curator inference; PMID:23911318)
- Oryctolagus cuniculus (Rabbit): AMPD1 (P81072; physiological direction left-to-right; experimental; PMID:9114497)
- Rattus norvegicus (Rat): Ampd3 (O09178; physiological direction left-to-right; experimental; PMID:9291127); Ampd1 (P10759; physiological direction left-to-right; experimental; PMID:11102975, PMID:9133604); Ampd2 (Q02356)
- Saccharomyces cerevisiae (strain ATCC 204508 / S288c) (Baker's yeast): AMD1 (P15274; physiological direction left-to-right; experimental; PMID:2690949)
- Schizosaccharomyces pombe (strain 972 / ATCC 24843) (Fission yeast): ada1 (P50998; experimental; PMID:8440738)
- Oryza sativa subsp. japonica (Rice): AMPD (Q84NP7)

Literature: PMID:1916064, PMID:9857047, PMID:8440738, PMID:16543243

Enzyme classification: EC 3.5.4.17, adenosine-phosphate deaminase; EC 3.5.4.6, AMP deaminase
Gene Ontology function: GO:0003876 AMP deaminase activity
Cross-references: MetaCyc AMP-DEAMINASE-RXN; Reactome R-HSA-76590.7; KEGG R00181
Rhea entry RHEA:14777.
